IDH3B: innate immunity interactions
Curated in InnateDB. Organism: Homo sapiens.

- ADRB2 physically associates with IDH3B (physical association). coimmunoprecipitation, epithelial cell, embryonic kidney cell line, PMID 23798571